Disease: Grebe dysplasia
KEGG disease H00466
Also called: Acromesomelic dysplasia Hunter-Thompson type
Category: Congenital malformation

Acromesomelic dysplasia is a rare form of severe acromesomelic limb shortening inherited in autosomal recessive fashion. Lower limbs are more affected than the upper limbs, showing nonfunctional fingers. Homozygous mutations in GDF5 are the cause of the disease.

Genes:
- GDF5 (growth differentiation factor 5)

Pathways:
- TGF-beta signaling pathway (hsa04350)
- Cytokine-cytokine receptor interaction (hsa04060)
- Hippo signaling pathway (hsa04390)

Parent group:
- Acromesomelic dysplasia

Classification:
- Human diseases in ICD-11 classification > 20 Developmental anomalies > Multiple developmental anomalies or syndromes > LD24  Syndromes with skeletal anomalies as a major feature

Cross-references:
- ICD-11: LD24.9
- MeSH: C537915 C535658
- OMIM: 200700 201250

References:
- Thomas JT et al. Disruption of human limb morphogenesis by a dominant negative mutation in CDMP1. Nat Genet 17:58-64 (1997) PMID:9288098
- Faiyaz-Ul-Haque M et al. Frameshift mutation in the cartilage-derived morphogenetic protein 1 (CDMP1) gene and severe acromesomelic chondrodysplasia resembling Grebe-type chondrodysplasia. Am J Med Genet 111:31-7 (2002) doi:10.1002/ajmg.10501
- Savarirayan R et al. Broad phenotypic spectrum caused by an identical heterozygous CDMP-1 mutation in three unrelated families. Am J Med Genet A 117A:136-42 (2003) doi:10.1002/ajmg.a.10924
